USP6NL (Homo sapiens): relations recorded in Comparative Toxicogenomics Database
Pathway Commons computed the links between genes from records about chemicals. Many just mean that two genes share a chemical or a treatment in the cited papers.

USP6NL has its expression controlled by NOG [PMID 27188386].
USP6NL is affected by (-)-epigallocatechin 3-gallate [PMID 22079256]; FR900359 [PMID 37730182]; Lactic Acid [PMID 30851411]; Resveratrol [PMID 23557933]; aflatoxin B1 [PMID 27153756]; all-trans-retinoic acid [PMID 33167477]; aristolochic acid A [PMID 33212167]; benzo[a]pyrene [PMID 27901495, 30157460]; bisphenol A [PMID 31601247]; caffeine [PMID 35688186]; calcitriol [PMID 16002434]; cyclosporin A [PMID 25562108]; deguelin [PMID 33512557]; dorsomorphin [PMID 27188386]; doxorubicin [PMID 29803840]; formaldehyde [PMID 20655997]; fulvestrant [PMID 31601247]; leflunomide [PMID 28988120]; potassium chromate [PMID 22079256]; quercetin [PMID 19207037, 21632981]; valproic acid [PMID 23179753, 24383497, 24935251, 25192806, 26272509, 27188386 and 2 more].